MNXR173320: 1,4-(1,3;1,4)-beta-D-Glucan 4-glucanohydrolase

Reaction: beta-cellobiose (MNXM726890) = H2O (WATER)
Not balanced or not checked.
EC numbers: 3.2.1.4 (cellulase)

The same reaction in each source database:
- ModelSEED rxn15377 (1,4-(1,3;1,4)-beta-D-Glucan 4-glucanohydrolase; R02886): H2O = beta-Cellobiose
